MNXR117233: reaction in the MetaNetX namespace

Reaction: 4alpha-formyl-ergosta-7,24(24(1))-dien-3beta-ol (MNXM10256) + 2 an oxidized b-type cytochrome (MNXM726594) + 2 H2O (WATER) = 4alpha-hydroxymethyl-ergosta-7,24(24(1))-dien-3beta-ol (MNXM10263) + 2 a reduced b-type cytochrome (MNXM726611) + O2 (MNXM735438)
Not balanced or not checked.

The same reaction in each source database:
- MetaCyc RXN-11931: 4alpha-hydroxymethyl-ergosta-7,24(241)-dien-3beta-ol + dioxygen + 2 a ferrocytochrome b5 + 2 H+ => 4alpha-formyl-ergosta-7,24(241)-dien-3beta-ol + 2 a ferricytochrome b5 + 2 H2O
